Organism: Yersinia pseudotuberculosis serotype O:3 (strain YPIII)

Sub-pathway: NH(3) and pyruvate from D-alanine
Step 1 of 1: D-amino acid dehydrogenase, gene dadA (YPK_2107), UniProt B1JLH4, EC 1.4.99.-
  a D-alpha-amino acid + A + H2O = a 2-oxocarboxylate + AH2 + NH4(+) [RHEA:18125]
  Cofactors: FAD
  Function: Oxidative deamination of D-amino acids.

Pathway: D-alanine degradation (amino-acid degradation) in Yersinia pseudotuberculosis serotype O:3 (strain YPIII).
